cypermethrin
Frankliniella occidentalis, Comparative Toxicogenomics Database, MeSH C017160

Effects on cell and tissue processes:
- cypermethrin results in increased negative regulation of P-type sodium:potassium-exchanging transporter activity, in Tissues (PMID 31784922)
